Type: complex
Organism: Homo sapiens

Curated causal relations that act on it:
1. CCNA2 (Cyclin-A2) is a component of [this complex].
  Evidence (PMID 19056339; Homo sapiens): We therefore compared human cyclin a1- and cyclin a2-containing cdk complexes in vitro by determining kinetic constants and by examining the complexes for their ability to phosphorylate prb and p53. Differences in biochemical activity were observed in cdk2 but not cdk1 when complexed with cyclin a1 versus cyclin a2. Further, cdk1/cyclin a1 is a better kinase complex for phosphorylating potentially physiologically relevant substrates prb and p53 than cdk2/cyclin a2.
2. CDK2 (Cyclin-dependent kinase 2) is a component of [this complex].
  Evidence (PMID 19056339; Homo sapiens): We therefore compared human cyclin a1- and cyclin a2-containing cdk complexes in vitro by determining kinetic constants and by examining the complexes for their ability to phosphorylate prb and p53. Differences in biochemical activity were observed in cdk2 but not cdk1 when complexed with cyclin a1 versus cyclin a2. Further, cdk1/cyclin a1 is a better kinase complex for phosphorylating potentially physiologically relevant substrates prb and p53 than cdk2/cyclin a2.

Regulated entity: CyclinA2/CDK2
Identifier: SIGNOR-C83
Members: CCNA2, CDK2